PGAM1: innate immunity interactions
Curated in InnateDB. Organism: Homo sapiens.

- APP interacts with PGAM1 (physical association). coimmunoprecipitation, brain, PMID 16049941
- Ubiquitination reaction involving PGAM1 and UBB (ubiquitination reaction). ubiquitinase assay, T cell, T-lymphocyte cell line, PMID 24816145